# Inppl1, inositol polyphosphate phosphatase-like 1 (Mus musculus)

Lipid-related gene in the LIPID MAPS Proteome Database (LMP006572). Gene ID 16332. UniProt Q6P549.

Synonyms: 51C; SHIP2
Map Location: 7 F1 7
EC Number: 3.1.3.86
Catalytic Activity: 1-phosphatidyl-1D-myo-inositol 3,4,5- triphosphate + H(2)O = 1-phosphatidyl-1D-myo-inositol 3,4- diphosphate + phosphate. {ECO:0000269 PubMed:10958682}.
Disruption Phenotype: Mice are viable, have normal glucose and insulin levels, and normal insulin and glucose tolerance. They are however highly resistant to weight gain when placed on a high-fat diet, suggesting that inhibition of Inppl1 would be useful in the effort to ameliorate diet-induced obesity. According to preliminary results from PubMed:11343120, mice display increased sensitivity to insulin, characterized by severe neonatal hypoglycemia, deregulated expression of the genes involved in gluconeogenesis, and perinatal death. They display increased glucose tolerance and insulin sensitivity associated with an increased recruitment of the Slc2a4/Glut4 glucose transporter and increased glycogen synthesis in skeletal muscles. However, these knockout mice also contain a deletion of the last exon of Phox2a gene. It is therefore unknown whether the insulin sensitivity observed in these mice result from inactivation of either Inppl1 or Phox2a. {ECO:0000269 PubMed:11343120, ECO:0000269 PubMed:15654325}.
Enzyme Regulation: Activated upon translocation to the sites of synthesis of PtdIns(3,4,5)P3 in the membrane. Enzymatic activity is enhanced in the presence of phosphatidylserine (By similarity). {ECO:0000250}.
Function: Phosphatidylinositol (PtdIns) phosphatase that specifically hydrolyzes the 5-phosphate of phosphatidylinositol- 3,4,5-trisphosphate (PtdIns(3,4,5)P3) to produce PtdIns(3,4)P2, thereby negatively regulating the PI3K (phosphoinositide 3-kinase) pathways. Plays a central role in regulation of PI3K-dependent insulin signaling, although the precise molecular mechanisms and signaling pathways remain unclear. While overexpression reduces both insulin-stimulated MAP kinase and Akt activation, its absence does not affect insulin signaling or GLUT4 trafficking. Confers resistance to dietary obesity. May act by regulating AKT2, but not AKT1, phosphorylation at the plasma membrane. Part of a signaling pathway that regulates actin cytoskeleton remodeling. Required for the maintenance and dynamic remodeling of actin structures as well as in endocytosis, having a major impact on ligand-induced EGFR internalization and degradation. Participates in regulation of cortical and submembraneous actin by hydrolyzing PtdIns(3,4,5)P3 thereby regulating membrane ruffling. Regulates cell adhesion and cell spreading. Required for HGF-mediated lamellipodium formation, cell scattering and spreading. Acts as a negative regulator of EPHA2 receptor endocytosis by inhibiting via PI3K-dependent Rac1 activation. Acts as a regulator of neuritogenesis by regulating PtdIns(3,4,5)P3 level and is required to form an initial protrusive pattern, and later, maintain proper neurite outgrowth. Acts as a negative regulator of the FC-gamma-RIIA receptor (FCGR2A). Mediates signaling from the FC-gamma-RIIB receptor (FCGR2B), playing a central role in terminating signal transduction from activating immune/hematopoietic cell receptor systems. Involved in EGF signaling pathway. Upon stimulation by EGF, it is recruited by EGFR and dephosphorylates PtdIns(3,4,5)P3. Plays a negative role in regulating the PI3K-PKB pathway, possibly by inhibiting PKB activity. Down-regulates Fc-gamma-R-mediated phagocytosis in macrophages independently of INPP5D/SHIP1. In macrophages, down-regulates NF-kappa-B-dependent gene transcription by regulating macrophage colony-stimulating factor (M-CSF)-induced signaling. May also hydrolyze PtdIns(1,3,4,5)P4, and could thus affect the levels of the higher inositol polyphosphates like InsP6. Involved in endochondral ossification (By similarity). {ECO:0000250}.
Induction: Overexpressed in diabetic db/db mice. {ECO:0000269 PubMed:12145149}.
Ptm: Tyrosine phosphorylated by the members of the SRC family after exposure to a diverse array of extracellular stimuli such as insulin, growth factors such as EGF or PDGF, chemokines, integrin ligands and hypertonic and oxidative stress. May be phosphorylated upon IgG receptor FCGR2B-binding. Phosphorylated at Tyr-987 following cell attachment and spreading. Phosphorylated at Tyr- 1161 following EGF signaling pathway stimulation (By similarity). {ECO:0000250}.
Similarity: Belongs to the inositol 1,4,5-trisphosphate 5- phosphatase family. {ECO:0000305}.
Similarity: Contains 1 SAM (sterile alpha motif) domain. {ECO:0000255 PROSITE-ProRule:PRU00184}.
Similarity: Contains 1 SH2 domain. {ECO:0000255 PROSITE- ProRule:PRU00191}.
Subcellular Location: Cytoplasm, cytosol. Cytoplasm, cytoskeleton {ECO:0000250}. Membrane; Peripheral membrane protein. Cell projection, filopodium {ECO:0000250}. Cell projection, lamellipodium {ECO:0000250}. Note=Translocates to membrane ruffles when activated, translocation is probably due to different mechanisms depending on the stimulus and cell type. Partly translocated via its SH2 domain which mediates interaction with tyrosine phosphorylated receptors such as the FC-gamma-RIIB receptor (FCGR2B). Tyrosine phosphorylation may also participate in membrane localization. Insulin specifically stimulates its redistribution from the cytosol to the plasma membrane. Recruited to the membrane following M-CSF stimulation. In activated spreading platelets, localizes with actin at filopodia, lamellipodia and the central actin ring.
Subunit: Interacts with tyrosine phosphorylated form of SHC1, Interacts with EGFR. Upon stimulation by the EGF signaling pathway, it forms a complex with SHC1 and EGFR. Interacts with cytoskeletal protein SORBS3/vinexin, promoting its localization to the periphery of cells. Forms a complex with filamin (FLNA or FLNB), actin, GPIb (GP1BA or GP1BB) that regulates cortical and submembraneous actin. Interacts with c-Met/MET, when c-Met/MET is phosphorylated on 'Tyr-1356'. Interacts with p130Cas/BCAR1. Interacts with CENTD3/ARAP3 via its SAM domain. Interacts with c- Cbl/CBL and CAP/SORBS1. Interacts with activated EPHA2 receptor. Interacts with receptors FCGR2A and FCGR2B. Interacts with tyrosine kinases ABL1 and TEC. Interacts with CSF1R. {ECO:0000269 PubMed:10789675, ECO:0000269 PubMed:15456754, ECO:0000269 PubMed:15492005, ECO:0000269 PubMed:15557176}.
Tissue Specificity: Widely expressed. {ECO:0000269 PubMed:10610720}.
KEGG pathways: B cell receptor signaling pathway; Fc gamma R-mediated phagocytosis; Insulin signaling pathway
GO function: hydrolase activity (IEA)
GO process: actin filament organization (IEA); cell adhesion (IEA); cellular lipid metabolic process (IMP); endochondral ossification (ISS); endocytosis (IEA); glucose metabolic process (IMP); immune system process (IEA); negative regulation of cell proliferation (IDA); negative regulation of gene expression (IMP); phosphatidylinositol biosynthetic process (IMP); phosphatidylinositol dephosphorylation (IEA); post-embryonic development (IMP); response to insulin (IMP); ruffle assembly (IMP)
GO component: cell projection (IEA); cytoplasm (IDA); cytoskeleton (IEA); Golgi apparatus (IEA); plasma membrane (IDA)
Domains: Endonuclease/exonuclease/phosphatase; Inositol polyphosphate-related phosphatase; SH2 domain; Sterile alpha motif domain; Sterile alpha motif, type 1; Sterile alpha motif/pointed domain